# PyrR regulon

Organism: Mycobacterium avium 104
Source: RegPrecise 3
Regulator type: RNA regulatory element
Size: 7 genes in 1 operons
Method: comparative genomics reconstruction; positions are relative to the first gene's start codon

Regulated operons:
- pyrR-pyrB-pyrC-MAV_3391-carA-carB-pyrF. Element: GACATCCTTTAACGA... at -52 (score 29.2). Genes: pyrR (MAV_3394): Uracil phosphoribosyltransferase (EC 2.4.2.9) / Pyrimidine operon regulatory protein PyrR; pyrB (MAV_3393): Aspartate carbamoyltransferase (EC 2.1.3.2); pyrC (MAV_3392): Dihydroorotase (EC 3.5.2.3); MAV_3391: Integral membrane protein; carA (MAV_3390): Carbamoyl-phosphate synthase small chain (EC 6.3.5.5); carB (MAV_3389): Carbamoyl-phosphate synthase large chain (EC 6.3.5.5); pyrF (MAV_3388): Orotidine 5'-phosphate decarboxylase (EC 4.1.1.23).

Biological process: Pyrimidine metabolism
Effector: PyrR
Regulator family: RF00515
Regulog: PyrR - Mycobacteriaceae
